PLK1 (Homo sapiens): relations recorded in Comparative Toxicogenomics Database
Pathway Commons computed the links between genes from records about chemicals. Many just mean that two genes share a chemical or a treatment in the cited papers.

PLK1 changes the state of PARP1 [PMID 26008977]; PTK2 [PMID 20655883].
PLK1 controls expression of BAX [PMID 20655883]; GADD45A [PMID 20655883]; TP73 [PMID 20655883].
PLK1 has its expression controlled by CYP3A4 [PMID 33884520]; ESR1 [PMID 18310284]; ESR2 [PMID 18310284]; FGF2 [PMID 37664457]; TP53 [PMID 15016801].
PLK1 has its state changed by AQP7 [PMID 11972053, 32406909]; AQP9 [PMID 11972053, 19341753, 32406909]; AS3MT [PMID 28537708, 32406909]; CTSL [PMID 23968587, 32406909]; GSTO1 [PMID 16930657, 32406909]; NUAK1; PNP [PMID 12928150, 19248796, 32406909]; RB1 [PMID 20100483, 21367843]; SLCO1B1 [PMID 16479312, 32406909].
PLK1 is affected by 17beta-estradiol [PMID 20208560]; 2,3-dimethoxynaphthalene-1,4-dione [PMID 19031421]; 2-palmitoylglycerol [PMID 37199045]; 5-fluorouracil [PMID 15016801, 15205334, 16709241]; Arsenic Trioxide [PMID 31597699]; CGP 52608 [PMID 28238834]; Copper [PMID 20971185, 30911355]; Dasatinib [PMID 20579391]; Enterolactone [PMID 19167446]; FR900359 [PMID 37730182]; L-ascorbic acid [PMID 17639512]; N-Nitrosopyrrolidine [PMID 32234424]; O-methyleugenol [PMID 32234424]; Resveratrol [PMID 15767336, 19167446]; acrolein [PMID 32699268]; aflatoxin B1 [PMID 32234424]; all-trans-retinoic acid [PMID 16249480, 33167477, 34742744]; alpha-pinene [PMID 32699268]; arsenite(3-) [PMID 32406909]; atrazine [PMID 22378314]; beauvericin [PMID 29203277]; benzo[a]pyrene [PMID 20064835, 20106945, 21632981, 22316170, 27901495, 29126329 and 2 more]; benzo[a]pyrene diol epoxide I [PMID 19150397, 20018196, 26238291]; bis(2-chloroethyl) sulfide [PMID 25102026]; bisphenol A [PMID 21786754, 25181051, 26982218, 29275510, 30816183, 30980863 and 4 more].
PLK1 is affected by cadmium atom [PMID 21120746, 35301059]; caffeic acid [PMID 19442820]; caffeine [PMID 35688186]; calcitriol [PMID 21592394]; cannabidiol [PMID 36519830]; chelator [PMID 30911355]; chromium atom [PMID 20089605]; cisplatin [PMID 20655883, 21151649, 25270620, 27594783, 33545341, 35842499]; cobalt dichloride [PMID 19320972, 19376846, 24386269]; copper(II) sulfate [PMID 19549813]; coumarin [PMID 35688186]; coumestrol [PMID 18310284, 19167446]; curcumin [PMID 26409325]; cyclosporin A [PMID 20106945, 21632981, 22147139, 25562108]; diallyl trisulfide [PMID 34995734]; diazinon [PMID 22964155]; dibutyl phthalate [PMID 36828243]; dicrotophos [PMID 28302478]; diethyl maleate [PMID 33545341]; dioxygen [PMID 26516004, 27103661]; doxorubicin [PMID 15205334, 30031762, 31597699]; enzalutamide [PMID 32184358]; folic acid [PMID 24657277]; fulvestrant [PMID 20208560, 21367843]; gemcitabine [PMID 20103597].
PLK1 is affected by genistein [PMID 26865667]; geraniol [PMID 27683099]; gold molecular entity [PMID 34973136]; hydrogen peroxide [PMID 12414654]; hydroxyurea [PMID 31597699]; irinotecan [PMID 15956246]; ivermectin [PMID 32959892]; leflunomide [PMID 24136188, 28988120]; lucanthone [PMID 21148553]; luteolin [PMID 22926442]; menadione [PMID 12414654]; methotrexate [PMID 24657277]; microcystin-LR [PMID 26506538]; nickel atom [PMID 19031421]; nocodazole [PMID 31597699]; ozone [PMID 32699268]; paclitaxel [PMID 18516295]; palbociclib [PMID 20100483, 22869556]; paraquat [PMID 35182771]; perfluorononanoic acid [PMID 32588087]; phenethyl isothiocyanate [PMID 26678675]; phorbol 13-acetate 12-myristate [PMID 19031421]; propanal [PMID 26079696]; quercetin [PMID 15309432, 17639512, 21632981]; rigosertib [PMID 20103597, 23658603, 25472472, 26008977].
PLK1 is affected by rotenone [PMID 33512557]; seliciclib [PMID 20100483]; silver(1+) nitrate [PMID 22831968]; sodium arsenite [PMID 28595984, 29301061, 34032870]; sulforaphane [PMID 31838189]; sunitinib [PMID 31533062]; tamoxifen [PMID 20208560]; tebufenpyrad [PMID 33512557]; tert-butyl hydroperoxide [PMID 12414654]; testosterone [PMID 21592394]; thapsigargin [PMID 19442820]; trichostatin A [PMID 28542535]; troglitazone [PMID 19140230]; valproic acid [PMID 22083351, 37505509]; volatile organic compound [PMID 32699268]; zoledronic acid [PMID 20977926].
PLK1 is in a complex with G3BP1; RB1; RBL1; RORA; SIN3B.